Pathway: glycolysis
Organism: Lactiplantibacillus plantarum (strain ATCC BAA-793 / NCIMB 8826 / WCFS1) (Lactobacillus plantarum)

Class: Carbohydrate degradation

Sub-pathway: D-glyceraldehyde 3-phosphate and glycerone phosphate from D-glucose
Step 2 of 4: Glucose-6-phosphate isomerase, gene pgi (lp_2502), UniProt Q88UI4, EC 5.3.1.9
  alpha-D-glucose 6-phosphate = beta-D-fructose 6-phosphate [RHEA:11816]
  Location: Cytoplasm
  Function: Catalyzes the reversible isomerization of glucose-6-phosphate to fructose-6-phosphate.
  Evidence for the pathway: by sequence model
Step 3 of 4: ATP-dependent 6-phosphofructokinase, gene pfkA (lp_1898), UniProt Q88VY1, EC 2.7.1.11
  beta-D-fructose 6-phosphate + ATP = beta-D-fructose 1,6-bisphosphate + ADP + H(+) [RHEA:16109]
  Cofactors: Mg(2+)
  Regulation: Allosterically activated by ADP and other diphosphonucleosides, and allosterically inhibited by phosphoenolpyruvate.
  Location: Cytoplasm
  Evidence for the pathway: by sequence model

Sub-pathway: D-glyceraldehyde 3-phosphate from glycerone phosphate
Step 1 of 1: Triosephosphate isomerase, gene tpiA (lp_0791), UniProt Q88YH4, EC 5.3.1.1
  D-glyceraldehyde 3-phosphate = dihydroxyacetone phosphate [RHEA:18585]
  Location: Cytoplasm
  Function: Involved in the gluconeogenesis. Catalyzes stereospecifically the conversion of dihydroxyacetone phosphate (DHAP) to D-glyceraldehyde-3-phosphate (G3P).
  Evidence for the pathway: by sequence model

Sub-pathway: pyruvate from D-glyceraldehyde 3-phosphate
Step 2 of 5: Phosphoglycerate kinase, gene pgk (lp_0790), UniProt Q88YH5, EC 2.7.2.3
  (2R)-3-phosphoglycerate + ATP = (2R)-3-phospho-glyceroyl phosphate + ADP [RHEA:14801]
  Location: Cytoplasm
  Evidence for the pathway: by sequence model
Step 3 of 5: 2,3-bisphosphoglycerate-dependent phosphoglycerate mutase 1, gene gpmA1 (lp_0597), UniProt Q88YY8, EC 5.4.2.11
  (2R)-2-phosphoglycerate = (2R)-3-phosphoglycerate [RHEA:15901]
  Function: Catalyzes the interconversion of 2-phosphoglycerate and 3-phosphoglycerate.
  Evidence for the pathway: by sequence model
Step 3 of 5: 2,3-bisphosphoglycerate-dependent phosphoglycerate mutase 2, gene gpmA2 (lp_3170), UniProt Q88T35, EC 5.4.2.11
  (2R)-2-phosphoglycerate = (2R)-3-phosphoglycerate [RHEA:15901]
  Evidence for the pathway: by sequence model
Step 4 of 5: Enolase 1, gene eno1 (lp_0792), UniProt Q88YH3, EC 4.2.1.11
  (2R)-2-phosphoglycerate = phosphoenolpyruvate + H2O [RHEA:10164]
  Cofactors: Mg(2+)
  Location: Cytoplasm. Secreted. Cell surface
  Evidence for the pathway: by sequence model
Step 4 of 5: Enolase 2, gene eno2 (lp_1920), UniProt Q88VW2, EC 4.2.1.11
  (2R)-2-phosphoglycerate = phosphoenolpyruvate + H2O [RHEA:10164]
  Cofactors: Mg(2+)
  Location: Cytoplasm. Secreted. Cell surface
  Evidence for the pathway: by sequence model
